Candidate Homo sapiens genes, from OCR of the figure and alias matching: STAR, CYP11A1, HSD3B2, AKR1C2, AKR1C4, CYP17A1, HSD17B3, HSD17B6

Caption: Role of AKR1C2 and AKR1C4 in male virilization. Left panel, Fetal testis Leydig cell steroidogenesis. Only the backdoor pathway to DHT is shown. CYP11A1 represents cholesterol side-chain cleavage enzyme. CYP17A1, 17α-hydroxylase/17,20-lyase; HSDB2, 3β-hydroxysteroid dehydrogenase type 2; HSD17B3, androgenic 17β-hydroxysteroid dehydrogenase type 3; HSD17B6, 17β-hydroxysteroid dehydrogenase type 6; SRD5A, steroid 5α-reductase; StAR, steroid acute regulatory protein. Italics refer to gene names. Right panel, DHT synthesized in the fetal Leydig cells is required for the formation of the male genitalia and virilization. Loss-of-function mutations in AKR1C2 and AKR1C4 prevent the formation of DHT by the backdoor pathway and actively protect the undifferentiated genital anlage from androgens so that the female phenotype predominates. “X” marks the end of the anogenital distance, which is longer in boys.
Paper: Structural and Functional Biology of Aldo-Keto Reductase Steroid-Transforming Enzymes. Trevor M Penning, et al. Endocr Rev. 2019 Apr;40(2):447-475. PMC6405412, Figure 12
Pathway figure: Role of AKR1C2 and AKR1C4 in male virilization
